Reaction: 3-methylbutanoyl-CoA:electron-transfer flavoprotein 2,3-oxidoreductase
KEGG reaction R04095

## Equation
3-Methylbutanoyl-CoA + FAD <=> 3-Methylcrotonyl-CoA + FADH2

## Compounds
- FAD (C00016, C27H33N9O15P2)
- FADH2 (C01352, C27H35N9O15P2)
- 3-Methylbutanoyl-CoA (C02939, C26H44N7O17P3S)
- 3-Methylcrotonyl-CoA (C03069, C26H42N7O17P3S)

## Substrate-product pairs
- FAD / FADH2 (RC00126)
- 3-Methylbutanoyl-CoA / 3-Methylcrotonyl-CoA (RC00246)

## Pathways
- Valine, leucine and isoleucine degradation (map00280)
- Metabolic pathways (map01100)

## Modules
- Leucine degradation, leucine => acetoacetate + acetyl-CoA (M00036)

## Enzymes
- 1.3.99.11 Transferred to (EC 1.3.8.4)
- and (EC 1.3.8.7)

## Orthologs
- acyl-CoA dehydrogenase (ACADM, acd, K00249): human ACADM; Arabidopsis IBR3
- isovaleryl-CoA dehydrogenase (IVD, ivd, K00253): human IVD; Arabidopsis IVD
